MNXR156975: Exchange of 1-Octadeca-Trienoylglycerophosphocholine, Sn1-Lpc (18:3, Delta 9, 12, 15)

Reaction: 1-Octadeca-Trienoylglycerophosphocholine, Sn1-Lpc (18:3, Delta 9, 12, 15) (MNXM744812) [side 1] = 1-Octadeca-Trienoylglycerophosphocholine, Sn1-Lpc (18:3, Delta 9, 12, 15) (MNXM744812) [side 2]
Mass and charge balanced. Transport between compartments.
Compounds:
- 1-Octadeca-Trienoylglycerophosphocholine, Sn1-Lpc (18:3, Delta 9, 12, 15) (MNXM744812; biggM:pcholn183_hs), C26H49NO7P, charge 1, SMILES CC/C=C/C/C=C/C/C=C/CCCCCCCC(=O)OC[C@@H](O)COP(=O)(O)OCC[N+](C)(C)C

The same reaction in each source database:
- BiGG EX_pcholn183_hs_e (Exchange of 1-Octadeca-Trienoylglycerophosphocholine, Sn1-Lpc (18:3, Delta 9, 12, 15)): 1-Octadeca-Trienoylglycerophosphocholine, Sn1-Lpc (18:3, Delta 9, 12, 15) [model boundary] = 1-Octadeca-Trienoylglycerophosphocholine, Sn1-Lpc (18:3, Delta 9, 12, 15) [extracellular]
- BiGG PCHOLN183_HSt1e (Transport of 1-Octadeca-Trienoylglycerophosphocholine, Sn1-Lpc (18:3, Delta 9, 12, 15), Vescicular): 1-Octadeca-Trienoylglycerophosphocholine, Sn1-Lpc (18:3, Delta 9, 12, 15) [cytosol] = 1-Octadeca-Trienoylglycerophosphocholine, Sn1-Lpc (18:3, Delta 9, 12, 15) [extracellular]
